Enzyme: diadenosine hexaphosphate hydrolase (ATP-forming)
EC 3.6.1.61
Class: Hydrolases > Acting on acid anhydrides > In phosphorus-containing anhydrides
Systematic name: P1,P6-bis(5'-adenosyl)hexaphosphate nucleotidohydrolase (ATP-forming)
Also called: Ndx1

Reaction
- (1) P1,P6-bis(5'-adenosyl)hexaphosphate + H2O = 2 ATP
- (2) P1,P5-bis(5'-adenosyl)pentaphosphate + H2O = ATP + ADP
- (3) P1,P4-bis(5'-adenosyl)tetraphosphate + H2O = ATP + AMP

Reactions in KEGG
- P1,P4-Bis(5'-adenosyl)tetraphosphate + H2O <=> ATP + AMP (R00184)
- P1,P6-Bis(5'-adenosyl)hexaphosphate + H2O <=> 2 ATP (R09879)
- Bis(5'-adenosyl) pentaphosphate + H2O <=> ATP + ADP (R09880)

Substrates
- P1,P6-bis(5'-adenosyl)hexaphosphate; H2O; P1,P5-bis(5'-adenosyl)pentaphosphate; P1,P4-bis(5'-adenosyl)tetraphosphate

Products
- ATP; ADP; AMP

Pathways
- Purine metabolism (map00230)
- Metabolic pathways (map01100)

Comment
- The enzyme requires the presence of the divalent cations (Mn2+, Mg2+, Zn2+, and Co2+). It hydrolyses P1,P4-bis(5'-guanosyl) tetraphosphate very slowly [cf. EC 3.6.1.17, bis(5'-nucleosyl)-tetraphosphatase (asymmetrical)].

Orthologs
- diadenosine hexaphosphate hydrolase (ATP-forming) (ndx1, K18445)

History
- EC 3.6.1.61 created 2012

References
- Iwai T et al. The Nudix hydrolase Ndx1 from Thermus thermophilus HB8 is a diadenosine hexaphosphate hydrolase with a novel activity. J Biol Chem 279:21732-9 (2004) PMID:15024014
